Synthesis of active ubiquitin: roles of E1 and E2 enzymes

Organism: Homo sapiens
Source: Reactome R-HSA-8866652; GO: protein ubiquitination (GO:0016567)

Part of: Protein ubiquitination

Ubiquitin monomers are processed from larger precursors and then activated by formation of a thiol ester bond between ubiquitin and a cysteine residue of an E1 activating enzyme (UBA1 or UBA6, Jin et al. 2007). The ubiquitin is then transferred to the active site cysteine residue of an E2 conjugating enzyme (reviewed in van Wijk and Timmers 2010, Kleiger and Mayor 2014, Stewart et al. 2016). Precursor proteins containing multiple ubiquitin monomers (polyubiquitins) are produced from the UBB and UBC genes. Precursors containing a single ubiquitin fused to a ribosomal protein are produced from the UBA52 and RPS27A genes. The proteases OTULIN and USP5 are very active in polyubiquitin processing, whereas the proteases UCHL3, USP7, and USP9X cleave the ubiquitin-ribosomal protein precursors yielding ubiquitin monomers (Grou et al. 2015). Other enzymes may also process ubiquitin precursors. A resultant ubiquitin monomer is activated by adenylation of its C-terminal glycine followed by conjugation of the C-terminus to a cysteine residue of the E1 enzymes UBA1 or UBA6 via a thiol ester bond (Jin et al. 2007, inferred from rabbit homologues in Haas et al. 1982, Hershko et al. 1983). The ubiquitin is then transferred from the E1 enzyme to a cysteine residue of one of several E2 enzymes (reviewed in van Wijk and Timmers 2010, Stewart et al. 2016).
Evidence (PubMed): 6277905, 24457024, 17597759, 19940261, 6305978, 26235645, 27002219

Steps in order:

1. UCHL3,USP7,USP9X cleaves RPS27A yielding ubiquitin
The RPS27A precursor protein contains the ribosomal protein L40 and ubiquitin (RPS27A residues 1 to 76) which are released by proteolysis. Any of the proteases UCHL3, USP7, or USP9X can catalyze the proteolysis reaction (Larsen et al. 1998, Grou et al. 2015).
Inputs: RPS27A
Outputs: RPS27A(77-156) + RPS27A(1-76)
Compartment: cytosol
Enzyme or catalyst: UCHL3,USP7,USP9X, cysteine-type deubiquitinase activity (EC 3.4.19.12)
Where:
  UCHL3,USP7,USP9X = any of UCHL3, USP7, USP9X
Evidence (PubMed): 9521656, 26235645
Followed by: step 5, step 9

2. OTULIN,USP5 cleaves UBB yielding ubiquitin
The UBB poly-protein contains 3 Ubiquitin monomers that are released by proteolysis. Either USP5 (Falquet et al. 1995) or OTULIN can perform the proteolyic cleavage reactions (Grou et al. 2015).
Inputs: UBB
Outputs: UBB(77-152) + UBB(1-76) + UBB(153-228)
Compartment: cytosol
Enzyme or catalyst: OTULIN,USP5, cysteine-type deubiquitinase activity (EC 3.4.19.12)
Where:
  OTULIN,USP5 = any of OTULIN, USP5
Evidence (PubMed): 7851534, 26235645
Followed by: step 5, step 9

3. UCHL3,USP7,USP9X cleaves UBA52 yielding ubiquitin
The UBA52 precursor protein contains the ribosomal protein L40 and ubiquitin (UBA52 residues 1 to 76) which are released by proteolysis. Any of the proteases UCHL3, USP7, or USP9X can catalyze the proteolysis reaction (Larsen et al. 1998, Grou et al. 2015).
Inputs: UBA52(1-128)
Outputs: UBA52(1-76) + RPL40 (UBA52)
Compartment: cytosol
Enzyme or catalyst: UCHL3,USP7,USP9X, cysteine-type deubiquitinase activity (EC 3.4.19.12)
Evidence (PubMed): 9521656, 26235645
Followed by: step 5, step 9

4. OTULIN,USP5 cleaves UBC yielding ubiquitin
The UBC poly-protein contains 9 Ubiquitin monomers that are released by proteolysis. Either USP5 (Falquet et al. 1995) or OTULIN can perform the proteolyic cleavage reactions (Grou et al. 2015).
Inputs: UBC
Outputs: UBC(153-228) + UBC(609-684) + UBC(305-380) + UBC(457-532) + UBC(381-456) + UBC(77-152) + UBC(533-608) + UBC(1-76) + UBC(229-304)
Compartment: cytosol
Enzyme or catalyst: OTULIN,USP5, cysteine-type deubiquitinase activity (EC 3.4.19.12)
Evidence (PubMed): 7851534, 26235645
Followed by: step 5, step 9

5. UBA1 adenylates ubiquitin in the cytosol
Activation of ubiquitin by UBA1 proceeds through 3 steps: adenylation of ubiquitin, conjugation of ubiquitin from adenyl-ubiquitin to an internal cysteine residue of UBA1, and adenylation of a second molecule of ubiquitin. In the first step the adenylation module of UBA1 catalyzes the acyl-adenylation of the C-terminal glycine of ubiquitin (Jin et al. 2007, inferred from the rabbit homologue in Haas et al. 1982, Hershko et al. 1983, reviewed in Groettrup et al. 2008).
Inputs: UBA1 + ATP + ubiquitin
Outputs: UBA1:ubiquitin adenylate + PPi
Compartment: cytosol
Enzyme or catalyst: UBA1, ubiquitin activating enzyme activity (active unit: UBA1) (EC 6.2.1.45)
Where:
  ubiquitin = any of RPS27A(1-76), UBA52(1-76), UBB(1-76), UBB(77-152), UBB(153-228), UBC(1-76), UBC(77-152), UBC(153-228), UBC(229-304), UBC(305-380), UBC(381-456), UBC(457-532), UBC(533-608), UBC(609-684)
  UBA1:ubiquitin adenylate = complex of UBA1, ubiquitin adenylate
  ubiquitin adenylate = any of ubiquitin (UBB 2), ubiquitin (UBC 2), ubiquitin (UBB 3), ubiquitin (UBC 3), ubiquitin (UBC 4), ubiquitin (UBC 5), ubiquitin (UBC 6), ubiquitin (UBC 7), ubiquitin (UBC 8), ubiquitin (UBC 9), adenylatedG76-UBA52(1-76), adenylatedG76-UBB(1-76), adenylatedG76-UBC(1-76), adenylatedlG76-RPS27A(1-76)
  ubiquitin (UBB 2): with glycyl phospho-5'-adenosine at 152
  ubiquitin (UBC 2): with glycyl phospho-5'-adenosine at 152
  ubiquitin (UBB 3): with glycyl phospho-5'-adenosine at 228
  ubiquitin (UBC 3): with glycyl phospho-5'-adenosine at 228
  ubiquitin (UBC 4): with glycyl phospho-5'-adenosine at 304
  ubiquitin (UBC 5): with glycyl phospho-5'-adenosine at 380
  ubiquitin (UBC 6): with glycyl phospho-5'-adenosine at 456
  ubiquitin (UBC 7): with glycyl phospho-5'-adenosine at 532
  ubiquitin (UBC 8): with glycyl phospho-5'-adenosine at 608
  ubiquitin (UBC 9): with glycyl phospho-5'-adenosine at 684
  adenylatedG76-UBA52(1-76): with glycyl phospho-5'-adenosine at 76
  adenylatedG76-UBB(1-76): with glycyl phospho-5'-adenosine at 76
  adenylatedG76-UBC(1-76): with glycyl phospho-5'-adenosine at 76
  adenylatedlG76-RPS27A(1-76): with glycyl phospho-5'-adenosine at 76
Evidence (PubMed): 6277905, 17597759, 18353650, 6305978
Followed by: step 6

6. UBA1 conjugates ubiquitin to UBA1 in the cytosol
Activation of ubiquitin by UBA1 proceeds through 3 steps: adenylation of ubiquitin, conjugation of ubiquitin from adenyl-ubiquitin to an internal cysteine residue of UBA1, and adenylation of a second molecule of ubiquitin. In the second step, the thiol group of an internal cysteine residue of UBA1 attacks the acyl-adenyl bond of the C-terminal glycine of adenylated ubiquitin, resulting in a thioester bond between the cysteine residue and the C-terminal glycine of ubiquitin (Jin et al. 2007, inferred from the rabbit homologue in Haas et al. 1982, Hershko et al. 1983, reviewed in Groettrup et al. 2008).
Inputs: UBA1:ubiquitin adenylate
Outputs: AMP + Ub-Cys632-UBA1
Compartment: cytosol
Enzyme or catalyst: UBA1:ubiquitin adenylate, ubiquitin activating enzyme activity (active unit: UBA1) (EC 6.2.1.45)
Where:
  Ub-Cys632-UBA1 = complex of UBA1, ubiquitin
Evidence (PubMed): 6277905, 17597759, 17580310, 18353650, 6305978
Followed by: step 7

7. Ub-Cys632-UBA1 adenylates ubiquitin in the cytosol
Activation of ubiquitin by UBA1 proceeds through 3 steps: adenylation of ubiquitin, conjugation of ubiquitin from adenyl-ubiquitin to an internal cysteine residue of UBA1, and adenylation of a second molecule of ubiquitin. In the third step, the UBA1-ubiquitin conjugate adenylates the C-terminal glycine of a second ubiquitin molecule. This results in UBA1 loaded with 2 ubiquitin molecules, one of which is conjugated to an internal cysteine residue of UBA1 and one of which is adenylated and non-covalently bound to UBA1 (Jin et al. 2007, inferred from the rabbit homologue in Haas et al. 1982, Hershko et al. 1983, reviewed in Groettrup et al. 2008).
Inputs: Ub-Cys632-UBA1 + ATP + ubiquitin
Outputs: PPi + Ub-Cys632-UBA1:ubiquitin adenylate
Compartment: cytosol
Enzyme or catalyst: Ub-Cys632-UBA1, ubiquitin activating enzyme activity (EC 6.2.1.45)
Where:
  Ub-Cys632-UBA1:ubiquitin adenylate = complex of Ub-Cys632-UBA1, ubiquitin adenylate
Evidence (PubMed): 6277905, 17597759, 18353650, 6305978
Followed by: step 8

8. UBA1 conjugates ubiquitin to cytosolic E2 enzymes
In the cytosol, the UBA1-ubiquitin thiol ester conjugate transfers ubiquitin from UBA1 to an internal cysteine residue of the E2 enzyme, forming a thiol ester conjugate between ubiquitin and the cysteine residue of E2 (Jin et al. 2007, inferred from the rabbit homologue in Hershko et al. 1983). The E2 then disengages from UBA1 (Eletr et al. 2005).
Inputs: E2 ubiquitin conjugating enzyme (UBA1 substrate) + Ub-Cys632-UBA1:ubiquitin adenylate
Outputs: UBA1:ubiquitin adenylate + Ub:E2 (UBA1 substrate)
Compartment: cytosol
Where:
  E2 ubiquitin conjugating enzyme (UBA1 substrate) = any of CDC34, UBE2C, UBE2D1, UBE2D2, UBE2E3, UBE2G1, UBE2G2, UBE2H, UBE2K, UBE2L3, UBE2Q2, UBE2R2, UBE2S
  Ub:E2 (UBA1 substrate) = complex of Ub-conjugated E2 enzyme (UBA1 substrate), ubiquitin
  Ub-conjugated E2 enzyme (UBA1 substrate) = any of Ub-C93-CDC34, Ub-C114-UBE2C, Ub-C85-UBE2D1, Ub-C85-UBE2D2, Ub-C145-UBE2E3(1-207), Ub-C90-UBE2G1, Ub-C89-UBE2G2, Ub-C87-UBE2H, Ub-C92-UBE2K, Ub-C86-UBE2L3, Ub-C304-UBE2Q2, Ub-C93-UBE2R2, Ub-C95-UBE2S
  Ub-C93-CDC34: with S-(glycyl)-L-cysteine (Cys-Gly) at 93
  Ub-C114-UBE2C: with S-(glycyl)-L-cysteine (Cys-Gly) at 114
  Ub-C85-UBE2D1: with S-(glycyl)-L-cysteine (Cys-Gly) at 85
  Ub-C85-UBE2D2: with S-(glycyl)-L-cysteine (Cys-Gly) at 85
  Ub-C145-UBE2E3(1-207): with S-(glycyl)-L-cysteine (Cys-Gly) at 145
  Ub-C90-UBE2G1: with S-(glycyl)-L-cysteine (Cys-Gly) at 90
  Ub-C89-UBE2G2: with S-(glycyl)-L-cysteine (Cys-Gly) at 89
  Ub-C87-UBE2H: with S-(glycyl)-L-cysteine (Cys-Gly) at 87
  Ub-C92-UBE2K: with S-(glycyl)-L-cysteine (Cys-Gly) at 92
  Ub-C86-UBE2L3: with S-(glycyl)-L-cysteine (Cys-Gly) at 86
  Ub-C304-UBE2Q2: with S-(glycyl)-L-cysteine (Cys-Gly) at 304
  Ub-C93-UBE2R2: with S-(glycyl)-L-cysteine (Cys-Gly) at 93
  Ub-C95-UBE2S: with S-(glycyl)-L-cysteine (Cys-Gly) at 95
Evidence (PubMed): 16142244, 17597759, 6305978

9. UBA6 adenylates ubiquitin in the cytosol
As inferred from the homologous UBA1, activation of ubiquitin by UBA6 (UBE1L1) proceeds through 3 steps: adenylation of ubiquitin, conjugation of ubiquitin from adenyl-ubiquitin to an internal cysteine residue of UBA6, and adenylation of a second molecule of ubiquitin. In the first step, the adenylation module of UBA6 catalyzes the acyl-adenylation of the C-terminal glycine of ubiquitin (Jin et al. 2007, Pelzer et al. 2007, Groettrup et al. 2008).
Inputs: UBA6 + ATP + ubiquitin
Outputs: UBA6:ubiquitin adenylate + PPi
Compartment: cytosol
Enzyme or catalyst: UBA6, ubiquitin activating enzyme activity (active unit: UBA6) (EC 6.2.1.45)
Where:
  UBA6:ubiquitin adenylate = complex of UBA6, ubiquitin adenylate
Evidence (PubMed): 17597759, 17580310, 18353650
Followed by: step 10

10. UBA6 conjugates ubiquitin to UBA6 in the cytosol
As inferred from the homologous UBA1, activation of ubiquitin by UBA6 (UBE1L1) proceeds through 3 steps: adenylation of ubiquitin, conjugation of ubiquitin from adenyl-ubiquitin to an internal cysteine residue of UBA6, and adenylation of a second molecule of ubiquitin. In the second step, the thiol group of an internal cysteine residue of UBA6 attacks the acyl-adenyl bond of the C-terminal glycine of adenylated ubiquitin, resulting in a thioester bond between the cysteine residue and the C-terminal glycine of ubiquitin (Jin et al. 2007, Pelzer et al. 2007, reviewed in Groettrup et al. 2008).
Inputs: UBA6:ubiquitin adenylate
Outputs: AMP + Ub-Cys625-UBA6
Compartment: cytosol
Enzyme or catalyst: UBA6:ubiquitin adenylate, ubiquitin activating enzyme activity (active unit: UBA6) (EC 6.2.1.45)
Where:
  Ub-Cys625-UBA6 = complex of UBA6, ubiquitin
Evidence (PubMed): 17597759, 17580310, 18353650
Followed by: step 11

11. Ub-Cys625-UBA6 adenylates ubiquitin in the cytosol
As inferred from the homologous UBA1, activation of ubiquitin by UBA6 (UBE1L1) proceeds through 3 steps: adenylation of ubiquitin, conjugation of ubiquitin from adenyl-ubiquitin to an internal cysteine residue of UBA6, and adenylation of a second molecule of ubiquitin. In the third step, the UBA6-ubiquitin conjugate adenylates the C-terminal glycine of a second ubiquitin molecule. This results in UBA6 loaded with 2 ubiquitin molecules, one of which is conjugated to an internal cysteine residue of UBA6 and one of which is adenylated and non-covalently bound to UBA6 (Jin et al. 2007, Pelzer et al. 2007, reviewed in Groettrup et al. 2008).
Inputs: Ub-Cys625-UBA6 + ATP + ubiquitin
Outputs: Ub-Cys625-UBA6:ubiquitin adenylate + PPi
Compartment: cytosol
Enzyme or catalyst: Ub-Cys625-UBA6, ubiquitin activating enzyme activity (active unit: UBA6) (EC 6.2.1.45)
Where:
  Ub-Cys625-UBA6:ubiquitin adenylate = complex of Ub-Cys625-UBA6, ubiquitin adenylate
Evidence (PubMed): 17597759, 17580310, 18353650
Followed by: step 12

12. UBA6 conjugates ubiquitin to cytosolic E2 enzymes
In the cytosol, the UBA6-ubiquitin thiol ester conjugate transfers ubiquitin from UBA6 to an internal cysteine residue of the E2 enzyme, forming a thiol ester conjugate between ubiquitin and the cysteine residue of E2 (Jin et al. 2007, inferred from the rabbit homologue in Hershko et al. 1983, reviewed in Groettrup et al. 2008). As inferred from UBA1, the E2 then disengages from UBA6 (Eletr et al. 2005).
Inputs: Ub-Cys625-UBA6:ubiquitin adenylate + E2 ubiquitin conjugating enzyme (UBA6 substrate)
Outputs: UBA6:ubiquitin adenylate + Ub:E2 (UBA6 substrate)
Compartment: cytosol
Where:
  E2 ubiquitin conjugating enzyme (UBA6 substrate) = any of UBE2D1, UBE2D2, UBE2E3, UBE2G2, UBE2L3, UBE2S, UBE2Z
  Ub:E2 (UBA6 substrate) = complex of ubiquitin, Ub-conjugated E2 enzyme (UBA6 substrate)
  Ub-conjugated E2 enzyme (UBA6 substrate) = any of Ub-C85-UBE2D1, Ub-C85-UBE2D2, Ub-C145-UBE2E3(1-207), Ub-C89-UBE2G2, Ub-C86-UBE2L3, Ub-C95-UBE2S, Ub-C188-UBE2Z
  Ub-C188-UBE2Z: with S-(glycyl)-L-cysteine (Cys-Gly) at 188
Evidence (PubMed): 16142244, 17597759, 17580310, 18353650

13. UBA1 adenylates ubiquitin in the nucleoplasm
UBA1 is present in both the cytosol and nucleoplasm (Grenfell et al. 1994). Activation of ubiquitin by UBA1 proceeds through 3 steps: adenylation of ubiquitin, conjugation of ubiquitin from adenyl-ubiquitin to an internal cysteine residue of UBA1, and adenylation of a second molecule of ubiquitin. In the first step, the adenylation module of UBA1 catalyzes the acyl-adenylation of the C-terminal glycine of ubiquitin (Jin et al. 2007, inferred from the rabbit homologue in Haas et al. 1982, Hershko et al. 1983, reviewed in Groettrup et al. 2008).
Inputs: UBA1 + Ubiquitin + ATP
Outputs: PPi + UBA1:ubiquitin adenylate
Compartment: nucleoplasm
Where:
  Ubiquitin = any of RPS27A(1-76), UBA52(1-76), UBB(1-76), UBB(77-152), UBB(153-228), UBC(1-76), UBC(77-152), UBC(153-228), UBC(229-304), UBC(305-380), UBC(381-456), UBC(457-532), UBC(533-608), UBC(609-684)
Evidence (PubMed): 6277905, 17597759, 18353650, 6305978, 8010951
Followed by: step 14

14. UBA1 conjugates ubiquitin to UBA1 in the nucleus
UBA1 is located in both the nucleus and cytoplasm (Grenfell 1994). Activation of ubiquitin by UBA1 proceeds through 3 steps: adenylation of ubiquitin, conjugation of ubiquitin from adenyl-ubiquitin to an internal cysteine residue of UBA1, and adenylation of a second molecule of ubiquitin. In the second step, the thiol group of an internal cysteine residue of UBA1 attacks the acyl-adenyl bond of the C-terminal glycine of adenylated ubiquitin, resulting in a thioester bond between the cysteine residue and the C-terminal glycine of ubiquitin (Jin et al. 2007, inferred from the rabbit homologue in Haas et al. 1982, Hershko et al. 1983, reviewed in Groettrup et al. 2008).
Inputs: UBA1:ubiquitin adenylate
Outputs: AMP + Ub-Cys632-UBA1
Compartment: nucleoplasm
Evidence (PubMed): 6277905, 17597759, 18353650, 6305978, 8010951
Followed by: step 15

15. Ub-Cys632-UBA1 adenylates ubiquitin in the nucleus
UBA1 is located in both the cytoplasm and nucleus (Grenfell et al. 1994). Activation of ubiquitin by UBA1 proceeds through 3 steps: adenylation of ubiquitin, conjugation of ubiquitin from adenyl-ubiquitin to an internal cysteine residue of UBA1, and adenylation of a second molecule of ubiquitin. In the third step, the UBA1-ubiquitin conjugate adenylates the C-terminal glycine of a second ubiquitin molecule. This results in UBA1 loaded with 2 ubiquitin molecules, one of which is conjugated to an internal cysteine residue of UBA1 and one of which is adenylated and non-covalently bound to UBA1 (Jin et al. 2007, inferred from the rabbit homologue in Haas et al. 1982, Hershko et al. 1983, reviewed in Groettrup et al. 2008)
Inputs: Ub-Cys632-UBA1 + Ubiquitin + ATP
Outputs: PPi + Ub-Cys632-UBA1:ubiquitin adenylate
Compartment: nucleoplasm
Evidence (PubMed): 6277905, 17597759, 18353650, 6305978, 8010951
Followed by: step 16

16. UBA1 conjugates ubiquitin to nuclear E2 enzymes
In the nucleus (Grenfell et al. 1994), the UBA1-ubiquitin thiol ester conjugate transfers ubiquitin from UBA1 to an internal cysteine residue of the E2 enzyme, forming a thiol ester conjugate between ubiquitin and the cysteine residue of E2 (Jin et al. 2007, inferred from the rabbit homologue in Hershko et al. 1983, reviewed in Groettrup et al. 2008). The E2 then disengages from UBA1 (Eletr et al. 2005).
Inputs: Ub-Cys632-UBA1:ubiquitin adenylate + E2 ubiquitin conjugating enzyme (UBA1 substrate)
Outputs: Ub:E2 (UBA1 substrate) + UBA1:ubiquitin adenylate
Compartment: nucleoplasm
Evidence (PubMed): 16142244, 17597759, 18353650, 6305978, 8010951

Genes (30): CDC34, OTULIN, RPS27A, UBA1, UBA52, UBA6, UBB, UBC, UBE2A, UBE2B, UBE2C, UBE2D1, UBE2D2, UBE2E1, UBE2E3, UBE2G1, UBE2G2, UBE2H, UBE2K, UBE2L3, UBE2Q2, UBE2R2, UBE2S, UBE2T, UBE2W, UBE2Z, UCHL3, USP5, USP7, USP9X